ttn.1 (ZFIN:ZDB-GENE-030616-413)
Organism: Danio rerio
Type: Gene Ontology causal activity model

Annotated activities:
- ttn.1 acts causally upstream of or within skeletal myofibril assembly [mutant phenotype: PMID 17678642]
- ttn.1 acts causally upstream of or within myofibril assembly [genetic interaction: PMID 27836965]
- ttn.1 acts causally upstream of or within skeletal muscle tissue development [genetic interaction: PMID 26473617]
- ttn.1 acts causally upstream of or within sarcomerogenesis [genetic interaction: PMID 27836965]
- ttn.1 acts causally upstream of or within striated muscle myosin thick filament assembly [genetic interaction: PMID 27836965]